Sgsm3 (MGI:MGI:1916329)
GO-CAM causal activity model. Organism: Mus musculus.

Annotated activities:
- Sgsm3 has GTPase activator activity [PMID 16923123]